# PBAF complex

Organism: Homo sapiens
Source: CORUM
Cell line: HEK293 cells
Purification: coimmunoprecipitation; cosedimentation through density gradient
Reference: PMID 1234567

The megadalton-sized mammalian SWI/SNF (mSWI/SNF, or BAF) family of adenosine triphosphate (ATP)–dependent chromatin remodeling complexes contains multiple histone recognition domains (readers) and generally sequence-non-specific DNA binding domains and thus has the potential for combinatorial readout of diverse epigenetic modifications and nucleosomal features. The PBAF complex has a mass of 1.41 MDa. All BAF complexes contain an ATPase subunit, either SMARCA4 (BRG1) or SMARCA2 (BRM), that catalyzes the hydrolysis of ATP. In this entry, we used SMARCA2.

Subunits (14):
- ACTB (actin beta): Actin, cytoplasmic 1
- ACTL6A (actin like 6A): Actin-like protein 6A
- ARID2 (AT-rich interaction domain 2): AT-rich interactive domain-containing protein 2
- BCL7A (BAF chromatin remodeling complex subunit BCL7A): B-cell CLL/lymphoma 7 protein family member A
- BCL7C (BAF chromatin remodeling complex subunit BCL7C): B-cell CLL/lymphoma 7 protein family member C
- BRD7 (bromodomain containing 7): Bromodomain-containing protein 7
- PBRM1 (polybromo 1): Protein polybromo-1
- PHF10 (PHD finger protein 10): PHD finger protein 10
- SMARCA2 (SWI/SNF related BAF chromatin remodeling complex subunit ATPase 2): Probable global transcription activator SNF2L2
- SMARCB1 (SWI/SNF related BAF chromatin remodeling complex subunit B1): SWI/SNF-related matrix-associated actin-dependent regulator of chromatin subfamily B member 1
- SMARCC1 (SWI/SNF related BAF chromatin remodeling complex subunit C1): SWI/SNF complex subunit SMARCC1
- SMARCC2 (SWI/SNF related BAF chromatin remodeling complex subunit C2): SWI/SNF complex subunit SMARCC2
- SMARCD1 (SWI/SNF related BAF chromatin remodeling complex subunit D1): SWI/SNF-related matrix-associated actin-dependent regulator of chromatin subfamily D member 1
- SMARCE1 (SWI/SNF related BAF chromatin remodeling complex subunit E1): SWI/SNF-related matrix-associated actin-dependent regulator of chromatin subfamily E member 1

Synonyms: polybromo-associated BAF complex
Functions: chromatin remodeling; regulation of DNA-templated transcription; nBAF complex
